The Putative Holin-like Toxin (Hol-Tox) Family (TC 1.E.42)

Transporter Classification Database family. Class 1: Channels/Pores; subclass 1.E: Holins.

The Putative Holin-like Toxin family consists of many small proteins (34-48aas) with a single TMSs. Rajesh et al. (2011) identified a holin-like gene from a goat skin surface metagenome and designated it tmp1. It coded for a 34 amino acyl peptide sharing sequence similarity with putative holin-like toxin genes. Following expression in E. coli, Tmp1 exhibited antibacterial activity against Gram-positive bacteria but not to Gram-negative bacteria. A single transmembrane domain (TMD) was identified within Tmp1, and deletion analysis of the N-terminal region and TMD indicated TMD to be responsible for the antibacterial activity. The TMD-dependent antibacterial activity was validated using a synthetic peptide with the amino acid sequence of TMD. Besides antibacterial activity, Tmp1 also complemented the function of holin in a lysis-defective bacteriophage lambda system. To broaden the spectrum of antibacterial activity, a mutant library of tmp1 was generated by random mutagenesis. Four mutants with amino acyl substitutions at the N-terminus of Tmp1 exhibited increased antibacterial activity against Gram-positive and Gram-negative bacteria but were not hemolytic. Improved activity of these mutant proteins was attributed to their increased hydrophobicity.